MNXR169015: reaction in the MetaNetX namespace

Reaction: reduced [NADPH--hemoprotein reductase] (MNXM1090405) + 3beta-hydroxyandrost-5-en-17-one (MNXM731293) + O2 (MNXM735438) = oxidized [NADPH--hemoprotein reductase] (MNXM1090406) + 3beta,16alpha-dihydroxy-androst-5-en-17-one (MNXM2595) + H2O (WATER)
Not balanced or not checked.

The same reaction in each source database:
- Rhea 47220: 3beta-hydroxyandrost-5-en-17-one + reduced [NADPH--hemoprotein reductase] + O2 = 3beta,16alpha-dihydroxy-androst-5-en-17-one + oxidized [NADPH--hemoprotein reductase] + H2O + H(+)
